MNXR114373: ferulate carboxy-lyase

Reaction: 2-methoxy-4-vinylphenol (MNXM10241) + CO2 (MNXM13) = H(+) (MNXM1) + (E)-ferulate (MNXM573)
Mass and charge balanced.
Compounds:
- 2-methoxy-4-vinylphenol (MNXM10241; chebi:42438), C9H10O2, charge 0, SMILES C=CC1=CC(OC)=C(O)C=C1
- CO2 (MNXM13; chebi:16526), CO2, charge 0, SMILES O=C=O
- H(+) (MNXM1; mnx:PROTON), H, charge 1, SMILES [H+]
- (E)-ferulate (MNXM573; chebi:29749), C10H9O4, charge -1, SMILES COC1=CC(/C=C/C(=O)[O-])=CC=C1O
EC numbers: 4.1.1; 4.1.1.-; 4.1.1.102 (phenacrylate decarboxylase)

The same reaction in each source database:
- KEGG R11071 (ferulate carboxy-lyase): Ferulate <=> 4-Vinylguaiacol + CO2
- MetaCyc RXN-801: ferulate + H+ => 4-vinylguaiacol + CO2
- Rhea 33807: (E)-ferulate + H(+) = 2-methoxy-4-vinylphenol + CO2
- SABIO-RK 12042: Ferulate = CO2 + 4-Vinylguaiacol
- ModelSEED rxn24563 (RXN-801.c): H+ + Ferulate = CO2 + 4-Vinylguaiacol
